Pathway figure: New therapies that target the NO signaling pathway
Paper: Vasculopathy and pulmonary hypertension in sickle cell disease. Karin P. Potoka, et al. Am J Physiol Lung Cell Mol Physiol. 2015 Feb 15;308(4):L314-L324. PMC4329471, F3

Caption: New therapies that target the NO signaling pathway. Soluble guanylate cyclase (sGC) within smooth muscle cells (SMC) can be stimulated by NO, which binds to the heme moiety within the heterodimer, activating its cyclase function, producing cyclic guanosine monophosphate (cGMP) and promoting vasodilation. sGC can be oxidized by reactive oxygen species (ROS) such as superoxide (O2·−). The oxidized form does not respond to NO and is quickly degraded by the proteosome. sGC activator targets the oxidized (ferric or heme-free) form of sGC and salvages its degradation while activating the cyclase and inducing production of cGMP promoting vasodilation.
